# inheritance of peroxisomes protein 2
KEGG ortholog K28994
Symbol: INP2

Pathways
Peroxisome - yeast (map04149)
